Role of GSK3B in skin tumorigenesis
The Role of Glycogen Synthase Kinase 3β (GSK3β) in Tumorigenesis and Cancer Chemotherapy. Jia Luo. Cancer Lett. ;273(2):194-200. PMC4978950, Figure 1

Diagram of the role of GSK3β in skin tumorigenesis. EGF and TPA activate PI3K/Akt and PKC signaling pathways which induce phosphorylation of GSK3β(Ser9) and inactivate GSK3β. Inactivation of GSK3β stimulates oncogenic transcription factor AP-1. Hyperactivity of AP-1 promotes skin tumorigenesis. EGF and TPA can also activate AP-1 through the MEK1/ERK pathway which is independent of GSK3β.

Text mining of the figure suggests these Homo sapiens genes: PRKCA, FOSL2, PRKCB, PIK3CD, FOSL1, PIK3R4, PIK3CA, PRKD3, PIK3R6, EGF, MAPK1, FOSB, JUNB, PIK3R5, PRKCZ, PIK3CB, MAPK3, PIK3R3, PIK3CG, PRKCQ, FOS, PRKCD, PRKCE, PRKCH, JUN, PRKCI, PRKCG, JUND, AKT1, AKT3, AKT2, GSK3B
